Automatic matches of the figure's words to Homo sapiens gene names (unchecked): IFNG, ATF6, MAPK1, MAPK3, SQSTM1, IRGM, MAPK14, JAK1, JAK2, EIF2AK4, CEBPB, TFEB, BECN1, ULK1

Caption: IFNG-induced autophagy is regulated by HMOX1. IFNG can induce autophagy through multiple pathways namely: IRGM/LRG-47, MAPK14, JAK1/2, EIF2AK4, IRF1 (interferon regulatory factor 1) or CEBPB. The model depicts the autophagic induction by IFNG through above-mentioned pathways and highlights the new signaling axis identified in the current study (Pathway depicted with red arrows). IFNG leads to the induction of HMOX1 and hence its product CO. The HMOX1-generated CO leads to the increase in cytoplasmic calcium levels that activates PPP3. This phosphatase dephosphorylates TFEB which leads to the transport of TFEB into the nucleus and hence the increase in autophagic flux and lysosomal biogenesis.
Paper: Antimycobacterial effect of IFNG (interferon gamma)-induced autophagy depends on HMOX1 (heme oxygenase 1)-mediated increase in intracellular calcium levels and modulation of PPP3/calcineurin-TFEB (transcription factor EB) axis. Nisha Singh, et al. Autophagy. 2018;14(6):972-991. PMC6103408, F9
Pathway figure: IFNG-induced autophagy is regulated by HMOX1
